sym-Homospermidine <=> Trachelanthamidine
KEGG reaction R06724

Equation
sym-Homospermidine <=> Trachelanthamidine

Compounds
  sym-Homospermidine (C06366, C8H21N3)
  Trachelanthamidine (C12440, C8H15NO)

Substrate-product pairs
  sym-Homospermidine / Trachelanthamidine (RC01630)

Pathways
  Tropane, piperidine and pyridine alkaloid biosynthesis (map00960)
  Biosynthesis of secondary metabolites (map01110)

Comment
  enzyme not yet characterized
